Organism: Mus musculus

Ligands in cell-cell communication lists:
Calm1 (Calmodulin-1): listed by Cain 2020, OmniPath ligrecextra; inhibition; PMID 12601176, 11248050, 15104175, 18215135, 11290752

Receptor: Trpc3
Protein name: Short transient receptor potential channel 3